Organisms with evidence: Pseudomonas putida, Paenibacillus sp. JJ-1b, Comamonas testosteroni CNB-1, Pseudomonas fluorescens, Pseudomonas sp. AP3, Escherichia coli str. K-12 substr. MG1655, Pseudomonas putida F1, Bordetella sp. 10d, Pseudomonas sp. CF600, Clostridium acetobutylicum ATCC 824, Salmonella enterica subsp. enterica serovar Typhimurium str. LT2, Chlamydomonas reinhardtii, Bilophila wadsworthia
Source: MetaCyc
The source copy stores no step order; order and directions below are inferred from shared metabolites.

Reaction steps:
1. catechol + oxygen => (2Z,4E)-2-hydroxy-6-oxohexa-2,4-dienoate + H+ (EC 1.13.11.2)
   enzyme: catechol dioxygenase, gene not recorded
   enzyme: catechol 2,3-dioxygenase, gene not recorded
   enzyme: catechol 2,3-dioxygenase [Pseudomonas putida], encoded by xylE (P06622); cofactors: Fe2+
2. (2Z,4E)-2-hydroxy-6-oxohexa-2,4-dienoate + H2O + NAD+ => (2Z,4E)-2-hydroxyhexa-2,4-dienedioate + NADH + 2 H+ (EC 1.2.1.85)
   enzyme: 2-hydroxymuconate 6-semialdehyde dehydrogenase, gene not recorded; inhibited by Zn2+, Hg2+, Cu2+, p-chloromercuribenzoate, N-ethylmaleimide, iodoacetate
   enzyme: 2-hydroxymuconate semialdehyde dehydrogenase [Pseudomonas putida], encoded by xylG (P23105)
   enzyme: 2-hydroxymuconate-6-semialdehyde dehydrogenase [Paenibacillus sp. JJ-1b], encoded by praB (C4TP02)
3. (2Z,4E)-2-hydroxyhexa-2,4-dienedioate <=> (3E)-2-oxohex-3-enedioate (EC 5.3.2.6)
   enzyme: 4-oxalocrotonate tautomerase [Paenibacillus sp. JJ-1b], encoded by praC (C4TP07)
   enzyme: 2-hydroxymuconate tautomerase [Comamonas testosteroni], encoded by cnbG (Q38M36)
   enzyme: 2-hydroxymuconate tautomerase [Pseudomonas putida], encoded by xylH (Q01468)
   enzyme: 4-oxalocrotonate tautomerase, gene not recorded (protein 4-oxalocrotonate tautomerase subunit); inhibited by tiron, 2-oxopent-4-enoate, p-chloromercuribenzoate, iodoacetate, 2-oxovalerate, Zn2+, Mg2+, oxaloacetate, Ca2+, Mn2+, K+
4. (3E)-2-oxohex-3-enedioate + H+ => (2Z)-2-hydroxypenta-2,4-dienoate + CO2 (EC 4.1.1.77)
   enzyme: 2-oxo-3-hexenedioate decarboxylase [Comamonas testosteroni], encoded by cnbF (Q38M37)
   enzyme: 2-oxo-3-hexenedioate decarboxylase [Pseudomonas putida], encoded by xylI (P49155)
   enzyme: 2-oxo-3-hexenedioate decarboxylase, gene not recorded; cofactors: Mg2+; inhibited by Fe2+, Mn2+, tiron, N-ethylmaleimide, iodoacetate, ferricyanide, p-chloromercuribenzoate, Co2+
   enzyme: 2-oxo-3-hexenedioate decarboxylase [Paenibacillus sp. JJ-1b], encoded by praD (C4TP06)
   enzyme: 2-oxo-3-hexenedioate decarboxylase [Pseudomonas fluorescens], encoded by nbaG (Q83V28)
   enzyme: 2-oxo-3-hexenedioate decarboxylase [Pseudomonas sp. AP3], encoded by amnE (Q9KWS3); cofactors: Mg2+, Mn2+; inhibited by Ag+, Fe2+, Fe3+, Cu2+
5. (2Z)-2-hydroxypenta-2,4-dienoate + H2O => (S)-4-hydroxy-2-oxopentanoate (EC 4.2.1.80)
   enzyme: 2-oxopent-4-enoate hydratase, gene not recorded
   enzyme: 2-oxopent-4-enoate hydratase [Pseudomonas putida], encoded by xylJ (P23107), cmtF, todG
   enzyme: 2-oxopent-4-enoate hydratase [Escherichia coli], encoded by mhpD (b0350); cofactors: Mn2+; inhibited by oxalate; located in cytosol
   enzyme: 2-oxopent-4-enoate hydratase [Comamonas testosteroni], encoded by cnbE (Q38M38)
   enzyme: 2-oxopent-4-enoate hydratase, gene not recorded; cofactors: Mg2+; inhibited by Hg2+
   enzyme: 2-oxopent-4-enoate hydratase [Bordetella sp. 10d], encoded by ahdF
6. (S)-4-hydroxy-2-oxopentanoate <=> acetaldehyde + pyruvate (EC 4.1.3.39)
   enzyme: 4-hydroxy-2-oxovalerate aldolase, gene not recorded
   enzyme: 4-hydroxy-2-oxovalerate aldolase [Pseudomonas putida], encoded by todH (Pput_2873), xylK (P51019), cmtG
   enzyme: 4-hydroxy-2-oxovalerate aldolase [Pseudomonas sp. CF600], encoded by dmpG (P51016); activated by Mn2+ (allosteric); inhibited by Zn2+ (allosteric), NADH
   enzyme: 4-hydroxy-2-oxovalerate aldolase [Escherichia coli], encoded by mhpE (b0352); located in cytosol
7. acetaldehyde + coenzyme A + NAD+ <=> acetyl-CoA + NADH + H+ (EC 1.2.1.10)
   enzyme: acylating aldehyde dehydrogenase [Pseudomonas putida], encoded by todI (Q51949)
   enzyme: acetaldehyde dehydrogenase [Clostridium acetobutylicum], encoded by adhE (CA_P0162)
   enzyme: acetaldehyde dehydrogenase [Escherichia coli], encoded by adhE (b1241); cofactors: Fe2+; activated by a thiol, 3-pyridinecarboxaldehyde adenine dinucleotide, NAD+; inhibited by AMP (competitive), guaiacol, ADP-D-ribose, benzaldehyde (competitive), AMP; located in cytosol
   enzyme: acetaldehyde dehydrogenase (acetylating) [Salmonella enterica], encoded by eutE (STM2463)
   enzyme: acetaldehyde dehydrogenase (acetylating) [Escherichia coli], encoded by mhpF (b0351); inhibited by acetaldehyde (competitive); located in cytosol
   enzyme: acetaldehyde dehydrogenase [Chlamydomonas reinhardtii], encoded by ADH1 (A8JI07); located in chloroplast
   enzyme: acetaldehyde dehydrogenase [Escherichia coli], encoded by eutE (b2455); located in cytosol
   enzyme: acetaldehyde dehydrogenase, gene not recorded
   enzyme: aldehyde dehydrogenase, gene not recorded
   enzyme: acetaldehyde dehydrogenase (acylating) [Pseudomonas sp. CF600], encoded by dmpF (Q52060)
   enzyme: acetaldehyde dehydrogenase (acetylating) [Bilophila wadsworthia], encoded by adhE (HMPREF0179_00640)
   enzyme: acetaldehyde dehydrogenase [Pseudomonas putida], encoded by cmtH

Genes (29): xylE, xylG, praB, praC, cnbG, xylH, cnbF, xylI, praD, nbaG, amnE, xylJ, mhpD, cnbE, cmtF, todG, ahdF, todH, dmpG, xylK, mhpE, cmtG, todI, adhE, eutE, mhpF, ADH1, dmpF, cmtH

This is the pathway catechol degradation II (meta-cleavage pathway)

Identifier: PWY-5420
Synonyms: catechol degradation II (meta-cleavage pathway),4-oxalocrotonate pathway
Pathway class: Catechol Degradation
Sub-pathways: catechol degradation to 2-hydroxypentadienoate II; 2-hydroxypenta-2,4-dienoate degradation
Expected taxonomic range: Pseudomonadota; Actinobacteria
Key reactions: catechol 2,3-dioxygenase
